Pathway figure: Mapping of pathways of lncRNAs expression pattern involved in PPAR signaling pathway (A), Type II diabetes mellitus (B), and Adipocytokine signaling pathway (C)
Paper: Long non-coding RNAs expression profile and functional analysis of acute ischemic stroke. Jia Li, et al. Medicine (Baltimore). 2020 Dec 11;99(50):e22964. PMC7738114, F4

Caption: Mapping of pathways of lncRNAs expression pattern involved in PPAR signaling pathway (A), Type II diabetes mellitus (B), and Adipocytokine signaling pathway (C). Yellow marked nodes are associated with down enriched genes, orange marked nodes are associated with up-regulated enriched genes, green nodes have no significance. lncRNAs = long non-coding RNAs; PPAR = peroxisome proliferator-activated receptor.
